3-(5-(-1-acetyl-2,3-dihydro-1H-indol-2-ylmethoxy)-3-tert-butylsulfanyl-1-(4-(5-methoxypyrimidin-2-yl)-benzyl)-1H-indol-2-yl)-2,2-dimethyl-propionic acid
Homo sapiens, Comparative Toxicogenomics Database, MeSH C549133

3-(5-(-1-acetyl-2,3-dihydro-1H-indol-2-ylmethoxy)-3-tert-butylsulfanyl-1-(4-(5-methoxypyrimidin-2-yl)-benzyl)-1H-indol-2-yl)-2,2-dimethyl-propionic acid results in decreased activity of protein:
- ALOX5AP (PMID 19914828)
